Equation: tellurite + S-adenosyl-L-methionine = methanetellurite + S-adenosyl-L-homocysteine
Participants:
- tellurite: CHEBI:30477; formula O3Te, charge -2; SMILES O=[Te]([O-])[O-]
- S-adenosyl-L-methionine [S-adenosyl-L-methionine zwitterion]: CHEBI:59789; formula C15H23N6O5S, charge 1; SMILES C[S+](CC[C@H]([NH3+])C(=O)[O-])C[C@H]1O[C@@H](n2cnc3c(N)ncnc32)[C@H](O)[C@@H]1O
- methanetellurite [methanetelluronate(1−)]: CHEBI:71624; formula CH3O3Te, charge -1; SMILES C[Te](=O)(=O)[O-]
- S-adenosyl-L-homocysteine [S-adenosyl-L-homocysteine zwitterion]: CHEBI:57856; formula C14H20N6O5S, charge 0; SMILES Nc1ncnc2c1ncn2[C@@H]1O[C@H](CSCC[C@H]([NH3+])C(=O)[O-])[C@@H](O)[C@H]1O
Reaction SMILES (left to right): O=[Te]([O-])[O-].C[S+](CC[C@H]([NH3+])C(=O)[O-])C[C@H]1O[C@@H](N2C=NC3=C2N=CN=C3N)[C@H](O)[C@@H]1O>>C[Te](=O)(=O)[O-].NC1=NC=NC2=C1N=CN2[C@@H]1O[C@H](CSCC[C@H]([NH3+])C(=O)[O-])[C@@H](O)[C@H]1O
Status: approved, chemically balanced.

Enzymes curated in Swiss-Prot (1 proteins, 1 organisms):
- Escherichia coli (strain K12): tehB (P25397; experimental; PMID:21244361)

Literature: PMID:21244361

Enzyme classification: EC 2.1.1.265, tellurite methyltransferase
Gene Ontology function: GO:0035797 tellurite methyltransferase activity
Cross-references: EcoCyc RXN0-6576; MetaCyc RXN0-6576
Rhea entry RHEA:34539.
